Reaction catalysed:
- 2-aryl-2-methylmalonate + H(+) = 2-arylpropionate + CO2
Rhea reactions: 2-aryl-2-methylmalonate + H(+) = 2-arylpropionate + CO2 (RHEA:20513)

Swiss-Prot proteins (1 in 1 organisms):
- Bordetella bronchiseptica (Alcaligenes bronchisepticus): Q05115

This is EC 4.1.1.76, arylmalonate decarboxylase.
Other names: 2-aryl-2-methylmalonate carboxy-lyase; AMDase
Class: Lyases (EC 4.-.-.-) > Carbon-carbon lyases (EC 4.1.-.-) > Carboxy-lyases (EC 4.1.1.-)
